Relations of Homo sapiens SIX4 in Comparative Toxicogenomics Database, through Pathway Commons
This database curates links between chemicals and genes. Its gene-to-gene pairs are inferred by rule, often only because both genes are linked to the same chemical, so the cited papers may not show a direct effect.

SIX4 has its state changed by AQP7 [PMID 11972053, 32406909]; AQP9 [PMID 11972053, 19341753, 32406909]; AS3MT [PMID 28537708, 32406909]; CTSL [PMID 23968587, 32406909]; GSTO1 [PMID 16930657, 32406909]; OGA; PNP [PMID 12928150, 19248796, 32406909]; SLCO1B1 [PMID 16479312, 32406909].
SIX4 is affected by (-)-epigallocatechin 3-gallate [PMID 22079256]; 2,2',4,4',5,5'-hexachlorobiphenyl [PMID 20638727]; CGP 52608 [PMID 28238834]; FR900359 [PMID 37730182]; N(alpha)-methyl-L-tryptophan [PMID 31054353]; Resveratrol [PMID 23557933]; S-(1,2-dichlorovinyl)-L-cysteine [PMID 35811015]; acrylamide [PMID 32763439]; arsenite(3-) [PMID 32406909]; caffeine [PMID 35688186]; carbamazepine [PMID 25979313]; chromium(6+) [PMID 30690063]; cisplatin [PMID 27392435]; coumarin [PMID 35688186]; diuron [PMID 35967413]; doxorubicin [PMID 29803840]; enzyme inhibitor [PMID 23301498]; leflunomide [PMID 28988120]; lipopolysaccharide [PMID 35811015]; methylisothiazolinone [PMID 31629900]; potassium chromate [PMID 22079256, 22714537]; sodium arsenite [PMID 28589171]; tunicamycin [PMID 29453283]; urethane [PMID 28818685]; valproic acid [PMID 23179753, 25979313, 28001369, 33150595].
SIX4 is in a complex with G3BP1; RORA.